# S-adenosyl-L-methionine:demethylmacrocin 2'''-O-methyltransferase
KEGG reaction R02859

Equation:
S-Adenosyl-L-methionine + Demethylmacrocin <=> S-Adenosyl-L-homocysteine + Macrocin

Compounds:
S-Adenosyl-L-methionine (C00019, C15H22N6O5S)
S-Adenosyl-L-homocysteine (C00021, C14H20N6O5S)
Macrocin (C00744, C45H75NO17)
Demethylmacrocin (C02400, C44H73NO17)

Substrate-product pairs:
S-Adenosyl-L-methionine / S-Adenosyl-L-homocysteine (RC00003)
Macrocin / Demethylmacrocin (RC00466)

Pathways:
Biosynthesis of 12-, 14- and 16-membered macrolides (map00522)
Metabolic pathways (map01100)
Biosynthesis of secondary metabolites (map01110)

Modules:
Tylosin biosynthesis, methylmalonyl-CoA + malonyl-CoA => tylactone => tylosin (M00773)

Enzymes:
demethylmacrocin O-methyltransferase (EC 2.1.1.102)

Orthologs:
demethylmacrocin O-methyltransferase (tylE, K15995)

Comment:
demethylmacrocin-O-methyltransferase,TylE

Cross-references:
RHEA: 17576
